Relations between molecules in a Homo sapiens pathway from NCI Pathway Interaction Database (part 1 of 3).
Pathway Commons derived these pairs by rule from the database's reactions. Any PMIDs belong to those reactions, and may not test the pair.

Ceramide affects MAP3K1 [PMID 7600581, 7600582, 7992057, 8910292, 9305638, 9487126 and 9 more].
Ca ++ affects RHOA [PMID 9029085, 9182672, 9600933, 10779358, 10980705, 11443056 and 17 more].
GTP affects AKT1S1, DEPTOR, MLST8, RPTOR [PMID 11352916, 12820960, 12869586, 17277771, 17329361, 17386266 and 4 more]; CDH1, CTNNB1 [PMID 9694656, 10402472, 10473551, 10629228, 11136230, 11532961 and 11 more]; CTNNA1 [PMID 9694656, 10473551, 10629228, 11136230, 11532961, 12427869 and 7 more]; MAP3K1 [PMID 7600581, 7600582, 7992057, 8910292, 9305638, 9487126 and 9 more]; MTOR [PMID 10843732, 11352916, 12820960, 12869586, 14653992, 17277771 and 8 more]; PAK1 [PMID 8107774, 9764820, 10559936, 10791986, 10793146, 11094076 and 16 more]; PAK2 [PMID 7744004, 9535855, 18319301, 19435802, 19628037]; PIK3CA [PMID 1375946, 1381348, 1655887, 1718989, 7499247, 7509794 and 56 more]; PIK3R1 [PMID 1375946, 1381348, 1655887, 1718989, 7499247, 7509794 and 62 more]; RAF1 [PMID 1386920, 1639773, 1708096, 1990291, 1996324, 7758431 and 48 more]; RIN2 [PMID 16423831]; SRC [PMID 7513258, 10397732, 10675331, 11136732, 11160627, 11230698 and 18 more].
17beta-hydroxy-5alpha-androstan-3-one affects SRC [PMID 7513258, 10397732, 10675331, 11136732, 11257116, 11532961 and 14 more].
testosterone affects SRC [PMID 7513258, 10397732, 10675331, 11136732, 11257116, 11532961 and 13 more].
sphingosine 1-phosphate affects PLCG1 [PMID 7513258, 9299537, 9681449, 10734310, 12761884].
Each of ABI1, APC, WASL changes the state of RAC1 [PMID 7753201, 7980444, 8276860, 8297393, 8352776, 8643598 and 59 more].
AKT1 changes the state of BAD [PMID 9346240, 9381178, 9580112, 9636168, 9651683, 10082559 and 121 more]; MLST8, RPTOR [PMID 11352916, 12524439, 12820960, 12869586, 17277771, 17329361 and 5 more]; MTOR [PMID 1614535, 10499523, 10567225, 10843732, 10910062, 11352916 and 154 more].
AKT2 changes the state of BAD [PMID 9346240, 9381178, 10516287, 11438654, 14641020, 15123689 and 9 more]; MLST8, MTOR, RPTOR [PMID 11352916, 12820960, 12869586, 17277771, 17329361, 17386266 and 2 more].
ARAP3 changes the state of RHOA [PMID 7479768, 7673236, 8021274, 8537347, 8649427, 9029085 and 88 more].
ARF6 changes the state of RAC1 [PMID 7753201, 7980444, 8276860, 8297393, 8352776, 8643598 and 69 more]; RHOA [PMID 9029085, 9600933, 10779358, 11443056, 11777936, 11779461 and 12 more].
ARHGEF4 changes the state of RAC1 [PMID 7479768, 7721814, 7753201, 7980444, 8276860, 8297393 and 161 more].
BCAR1 changes the state of RAC1 [PMID 7479768, 7627555, 7721814, 7753201, 7980444, 8276860 and 203 more].
Each of BCL6, BCR, EDNRA, EDNRB changes the state of ARFGAP1 [PMID 1319997, 2558572, 3144974, 8474027, 9388229, 15143197 and 2 more]; CALM1, CALM2, CALM3 [PMID 1319997, 2558572, 3144974, 8474027, 12429574, 15143197 and 4 more]; CHN2 [PMID 1319997, 2558572, 3144974, 8474027, 15143197, 16452634 and 2 more]; HRAS [PMID 1319997, 1379346, 2558572, 3144974, 7637786, 7684828 and 32 more]; KRAS [PMID 1319997, 2558572, 3144974, 8474027, 10918068, 12782630 and 4 more]; NFATC2 [PMID 1319997, 2558572, 3144974, 8474027, 15117942, 15143197 and 2 more]; NRAS [PMID 1319997, 1379346, 2558572, 3144974, 8474027, 9228027 and 12 more]; PRKCA [PMID 1319997, 2558572, 3144974, 8319594, 8474027, 8486706 and 10 more]; PRKCB, PRKCG [PMID 1319997, 2558572, 3144974, 8319594, 8474027, 9296496 and 4 more]; PRKCD [PMID 1319997, 2558572, 3144974, 7935392, 8319594, 8474027 and 8 more]; PRKCE [PMID 1319997, 2558572, 3144974, 7737351, 8319594, 8474027 and 8 more]; PRKCH [PMID 1319997, 2558572, 3144974, 8319594, 8474027, 15143197 and 2 more]; PRKCQ [PMID 1319997, 2558572, 3144974, 3919143, 8319594, 8474027 and 8 more]; PRRT2 [PMID 1319997, 2558572, 3144974, 8474027, 10342794, 11532940 and 3 more]; RASGRP1 [PMID 1319997, 2558572, 3144974, 8474027, 9819387, 15143197 and 3 more]; RASGRP2 [PMID 1319997, 2558572, 3144974, 8474027, 10918068, 14702343 and 3 more]; RRAS [PMID 1319997, 2558572, 3144974, 8474027, 9228027, 10777492 and 10 more]; TRPC3 [PMID 1319997, 2558572, 3144974, 8474027, 10677043, 15143197 and 2 more].
BLNK changes the state of ARFGAP1 [PMID 1319997, 1708307, 2558572, 3144974, 8125934, 8316840 and 21 more]; CALM1, CALM2, CALM3 [PMID 1319997, 1708307, 2558572, 3144974, 8125934, 8316840 and 23 more]; CHN2 [PMID 1319997, 1708307, 2558572, 3144974, 8125934, 8316840 and 21 more]; HRAS [PMID 1319997, 1379346, 1708307, 2558572, 3144974, 7637786 and 51 more]; KRAS [PMID 1319997, 1708307, 2558572, 3144974, 8125934, 8316840 and 23 more]; NFATC2 [PMID 1319997, 1708307, 2558572, 3144974, 8125934, 8316840 and 21 more]; NRAS [PMID 1319997, 1379346, 1708307, 2558572, 3144974, 8125934 and 31 more]; PRKCA [PMID 1319997, 1374290, 1376928, 1599430, 1705565, 1708307 and 48 more]; PRKCB [PMID 1319997, 1374290, 1376928, 1599430, 1705565, 1708307 and 39 more]; PRKCD [PMID 1319997, 1374290, 1376928, 1599430, 1705565, 1708307 and 38 more]; PRKCE [PMID 1319997, 1374290, 1376928, 1599430, 1705565, 1708307 and 38 more]; PRKCG [PMID 1319997, 1374290, 1376928, 1599430, 1705565, 1708307 and 35 more]; PRKCH [PMID 1319997, 1374290, 1376928, 1599430, 1705565, 1708307 and 32 more]; PRKCQ [PMID 1319997, 1374290, 1376928, 1599430, 1705565, 1708307 and 38 more]; PRRT2 [PMID 1319997, 1708307, 2558572, 3144974, 8125934, 8316840 and 22 more]; RASGRP1 [PMID 1319997, 1374290, 1376928, 1599430, 1705565, 1708307 and 40 more]; RASGRP2 [PMID 1319997, 1374290, 1376928, 1599430, 1705565, 1708307 and 34 more]; RRAS [PMID 1319997, 1708307, 2558572, 3144974, 8125934, 8316840 and 29 more]; TRPC3 [PMID 1319997, 1374290, 1376928, 1599430, 1705565, 1708307 and 36 more].
BTK changes the state of ARFGAP1 [PMID 1319997, 1708307, 2558572, 3144974, 8125934, 8316840 and 21 more]; CALM1, CALM2, CALM3 [PMID 1319997, 1708307, 2558572, 3144974, 8125934, 8316840 and 23 more]; CHN2 [PMID 1319997, 1708307, 2558572, 3144974, 8125934, 8316840 and 21 more]; HRAS [PMID 1319997, 1379346, 1708307, 2558572, 3144974, 7637786 and 51 more]; KRAS [PMID 1319997, 1708307, 2558572, 3144974, 8125934, 8316840 and 23 more]; NFATC2 [PMID 1319997, 1708307, 2558572, 3144974, 8125934, 8316840 and 21 more]; NRAS [PMID 1319997, 1379346, 1708307, 2558572, 3144974, 8125934 and 31 more]; PRKCA [PMID 1319997, 1374290, 1376928, 1599430, 1705565, 1708307 and 54 more]; PRKCB [PMID 1319997, 1374290, 1376928, 1599430, 1705565, 1708307 and 45 more]; PRKCD [PMID 1319997, 1374290, 1376928, 1599430, 1705565, 1708307 and 54 more]; PRKCE [PMID 1319997, 1374290, 1376928, 1599430, 1705565, 1708307 and 45 more]; PRKCG [PMID 1319997, 1374290, 1376928, 1599430, 1705565, 1708307 and 35 more]; PRKCH [PMID 1319997, 1374290, 1376928, 1599430, 1705565, 1708307 and 32 more]; PRKCQ [PMID 1319997, 1374290, 1376928, 1599430, 1705565, 1708307 and 47 more]; PRRT2 [PMID 1319997, 1708307, 2558572, 3144974, 8125934, 8316840 and 22 more]; RASGRP1 [PMID 1319997, 1374290, 1376928, 1599430, 1705565, 1708307 and 48 more]; RASGRP2 [PMID 1319997, 1374290, 1376928, 1599430, 1705565, 1708307 and 42 more]; RRAS [PMID 1319997, 1708307, 2558572, 3144974, 8125934, 8316840 and 29 more]; TRPC3 [PMID 1319997, 1374290, 1376928, 1599430, 1705565, 1708307 and 43 more].
CBL changes the state of HGF [PMID 11741535, 11894096, 17635922]; MET [PMID 11741535, 11894096, 16113677, 16227611, 17635922].
Each of CD79A, CD79B changes the state of ARFGAP1 [PMID 1319997, 2558572, 3144974, 8474027, 9388229, 15143197 and 2 more]; CALM1, CALM2, CALM3 [PMID 1319997, 2558572, 3144974, 8474027, 12429574, 15143197 and 4 more]; CHN2 [PMID 1319997, 2558572, 3144974, 8474027, 15143197, 16452634 and 2 more]; HRAS [PMID 1319997, 1379346, 2558572, 3144974, 7637786, 7684828 and 32 more]; KRAS [PMID 1319997, 2558572, 3144974, 8474027, 10918068, 12782630 and 4 more]; NFATC2 [PMID 1319997, 2558572, 3144974, 8474027, 15117942, 15143197 and 2 more]; NRAS [PMID 1319997, 1379346, 2558572, 3144974, 8474027, 9228027 and 12 more]; PRKCA [PMID 1319997, 1374290, 1376928, 1599430, 1705565, 2011584 and 29 more]; PRKCB [PMID 1319997, 1374290, 1376928, 1599430, 1705565, 2011584 and 20 more]; PRKCD [PMID 1319997, 1374290, 1376928, 1599430, 1705565, 2011584 and 19 more]; PRKCE [PMID 1319997, 1374290, 1376928, 1599430, 1705565, 2011584 and 19 more]; PRKCG [PMID 1319997, 1374290, 1376928, 1599430, 1705565, 2011584 and 16 more]; PRKCH [PMID 1319997, 1374290, 1376928, 1599430, 1705565, 2011584 and 13 more]; PRKCQ [PMID 1319997, 1374290, 1376928, 1599430, 1705565, 2011584 and 19 more]; PRRT2 [PMID 1319997, 2558572, 3144974, 8474027, 10342794, 11532940 and 3 more]; RASGRP1 [PMID 1319997, 1374290, 1376928, 1599430, 1705565, 2011584 and 21 more]; RASGRP2 [PMID 1319997, 1374290, 1376928, 1599430, 1705565, 2011584 and 15 more]; RRAS [PMID 1319997, 2558572, 3144974, 8474027, 9228027, 10777492 and 10 more]; TRPC3 [PMID 1319997, 1374290, 1376928, 1599430, 1705565, 2011584 and 17 more].
CDC42 changes the state of PAK1 [PMID 8107774, 10559936, 10793146, 10975528, 11278486, 11804587 and 11 more]; PAK2 [PMID 10075701, 10975528, 11278486, 11804587, 12215529, 16204230 and 5 more]; PIK3CA, PIK3R1 [PMID 1375946, 1381348, 1718989, 7499247, 7513258, 7629060 and 35 more].
CHN2 changes the state of RAC1 [PMID 1903516, 7479768, 7673236, 7753201, 7835339, 7980444 and 136 more].
CRK changes the state of RAP1A, RAP1B [PMID 10753869, 10976102, 11278445, 11466412, 12006644, 12475948 and 9 more].
CRKL changes the state of RAPGEF1 [PMID 9591773, 10753869].
CYTH2 changes the state of ARF6 [PMID 9417041, 10480924, 10779358, 11226253, 11342560, 11481345 and 18 more].
EDN1 changes the state of ARFGAP1 [PMID 1319997, 2558572, 3144974, 8474027, 9388229, 15143197 and 2 more]; CALM1 [PMID 1319997, 2558572, 3144974, 8474027, 12429574, 15143197 and 7 more]; CALM2, CALM3 [PMID 1319997, 2558572, 3144974, 8474027, 12429574, 15143197 and 4 more]; CHN2 [PMID 1319997, 2558572, 3144974, 8474027, 15143197, 16452634 and 2 more]; HRAS [PMID 1319997, 1379346, 2558572, 3144974, 7637786, 7684828 and 32 more]; KRAS [PMID 1319997, 2558572, 3144974, 8474027, 10918068, 12782630 and 4 more]; NFATC2 [PMID 1319997, 2558572, 3144974, 8474027, 15117942, 15143197 and 2 more]; NRAS [PMID 1319997, 1379346, 2558572, 3144974, 8474027, 9228027 and 12 more]; PRKCA [PMID 1319997, 2558572, 3144974, 8319594, 8474027, 8486706 and 10 more]; PRKCB, PRKCG [PMID 1319997, 2558572, 3144974, 8319594, 8474027, 9296496 and 4 more]; PRKCD [PMID 1319997, 2558572, 3144974, 7935392, 8319594, 8474027 and 8 more]; PRKCE [PMID 1319997, 2558572, 3144974, 7737351, 8319594, 8474027 and 8 more]; PRKCH [PMID 1319997, 2558572, 3144974, 8319594, 8474027, 15143197 and 2 more]; PRKCQ [PMID 1319997, 2558572, 3144974, 3919143, 8319594, 8474027 and 8 more]; PRRT2 [PMID 1319997, 2558572, 3144974, 8474027, 10342794, 11532940 and 3 more]; RASGRP1 [PMID 1319997, 2558572, 3144974, 8474027, 9819387, 15143197 and 3 more]; RASGRP2 [PMID 1319997, 2558572, 3144974, 8474027, 10918068, 14702343 and 3 more]; RRAS [PMID 1319997, 2558572, 3144974, 8474027, 9228027, 10777492 and 10 more]; TRPC3 [PMID 1319997, 2558572, 3144974, 8474027, 10677043, 15143197 and 2 more].
EPS8 changes the state of RAB5A [PMID 11099046, 11703925, 15152255, 16423831]; RAC1 [PMID 7753201, 7980444, 8276860, 8297393, 8352776, 8643598 and 59 more].
GAB1 changes the state of ABI1 [PMID 1374684, 1381348, 1652056, 2466336, 2833705, 7543144 and 163 more]; ABI2, WASF1 [PMID 1374684, 1381348, 1652056, 2466336, 2833705, 7543144 and 151 more]; ADAP1 [PMID 1652056, 7982920, 8052307, 9029085, 9307042, 9593664 and 24 more]; AKT1 [PMID 1374684, 1381348, 1652056, 2466336, 2833705, 7543144 and 193 more]; AKT2 [PMID 1374684, 1381348, 1652056, 2466336, 2833705, 7543144 and 149 more]; AKT3 [PMID 1374684, 1381348, 1652056, 2466336, 2833705, 7543144 and 144 more]; APC, ARHGEF4 [PMID 1652056, 7982920, 8052307, 9029085, 9307042, 9593664 and 24 more]; ARAP3 [PMID 1652056, 7982920, 8052307, 9029085, 9307042, 9593664 and 24 more]; ARF6 [PMID 1652056, 7982920, 8052307, 9029085, 9307042, 9593664 and 27 more]; BRK1, CYFIP2, NCKAP1, WASF2 [PMID 1374684, 1381348, 1652056, 2466336, 2833705, 7543144 and 159 more]; BTK [PMID 1374684, 1381348, 1652056, 2466336, 2833705, 7543144 and 159 more]; CYTH1 [PMID 1652056, 7982920, 8052307, 9029085, 9072969, 9307042 and 25 more]; CYTH2 [PMID 1652056, 7982920, 8052307, 9029085, 9072969, 9307042 and 27 more]; CYTH3 [PMID 1652056, 7982920, 8052307, 9029085, 9072969, 9307042 and 28 more]; DOK1 [PMID 1652056, 7982920, 8052307, 9029085, 9307042, 9593664 and 25 more]; EPS8 [PMID 1652056, 7982920, 8052307, 9029085, 9307042, 9593664 and 29 more]; GSN [PMID 1652056, 7982920, 8052307, 8744948, 9029085, 9307042 and 24 more]; HGF, MET [PMID 18073207]; HRAS [PMID 1549362, 1652056, 2116237, 2121370, 2833817, 7637787 and 55 more]; ITK [PMID 1374684, 1381348, 1652056, 2466336, 2833705, 7543144 and 147 more]; MTOR [PMID 1652056, 7982920, 8052307, 9029085, 9307042, 9593664 and 27 more]; PDPK1 [PMID 1374684, 1381348, 1652056, 2466336, 2833705, 7543144 and 147 more]; PIK3CA [PMID 1375946, 1381348, 1652056, 1718989, 7499247, 7513258 and 70 more]; PIK3R1 [PMID 1375946, 1381348, 1718989, 7499247, 7513258, 7629060 and 43 more]; PLCG1 [PMID 1374684, 1381348, 1656221, 2466336, 2833705, 7513258 and 148 more]; RAC1 [PMID 1374684, 1381348, 1652056, 2466336, 2833705, 7479768 and 354 more]; RAPGEF1 [PMID 9591773, 10753869]; SGK1 [PMID 1652056, 7982920, 8052307, 9029085, 9307042, 9593664 and 25 more]; SOS1 [PMID 1374684, 1381348, 1652056, 2466336, 2833705, 7543144 and 167 more]; VAV2 [PMID 1374684, 1381348, 1652056, 2466336, 2833705, 7543144 and 155 more].
GAB2 changes the state of ABI1 [PMID 1374684, 1381348, 1652056, 2466336, 2833705, 7543144 and 163 more]; ABI2, WASF1 [PMID 1374684, 1381348, 1652056, 2466336, 2833705, 7543144 and 151 more]; ADAP1 [PMID 1652056, 7982920, 8052307, 9029085, 9307042, 9593664 and 24 more]; AKT1 [PMID 1374684, 1381348, 1652056, 2466336, 2833705, 7543144 and 193 more]; AKT2 [PMID 1374684, 1381348, 1652056, 2466336, 2833705, 7543144 and 149 more]; AKT3 [PMID 1374684, 1381348, 1652056, 2466336, 2833705, 7543144 and 144 more]; APC, ARHGEF4 [PMID 1652056, 7982920, 8052307, 9029085, 9307042, 9593664 and 24 more]; ARAP3 [PMID 1652056, 7982920, 8052307, 9029085, 9307042, 9593664 and 24 more]; ARF6 [PMID 1652056, 7982920, 8052307, 9029085, 9307042, 9593664 and 27 more]; BRK1, CYFIP2, NCKAP1, WASF2 [PMID 1374684, 1381348, 1652056, 2466336, 2833705, 7543144 and 159 more]; BTK [PMID 1374684, 1381348, 1652056, 2466336, 2833705, 7543144 and 159 more]; CYTH1 [PMID 1652056, 7982920, 8052307, 9029085, 9072969, 9307042 and 25 more]; CYTH2 [PMID 1652056, 7982920, 8052307, 9029085, 9072969, 9307042 and 27 more]; CYTH3 [PMID 1652056, 7982920, 8052307, 9029085, 9072969, 9307042 and 28 more]; DOK1 [PMID 1652056, 7982920, 8052307, 9029085, 9307042, 9593664 and 25 more]; EPS8 [PMID 1652056, 7982920, 8052307, 9029085, 9307042, 9593664 and 29 more]; GAB1 [PMID 1374684, 1381348, 1652056, 2466336, 2833705, 7543144 and 147 more]; GSN [PMID 1652056, 7982920, 8052307, 8744948, 9029085, 9307042 and 24 more]; HRAS [PMID 1460037, 1532814, 1549362, 1604323, 1652056, 2116237 and 74 more]; ITK [PMID 1374684, 1381348, 1652056, 2466336, 2833705, 7543144 and 147 more]; MTOR [PMID 1652056, 7982920, 8052307, 9029085, 9307042, 9593664 and 27 more]; PDPK1 [PMID 1374684, 1381348, 1652056, 2466336, 2833705, 7543144 and 146 more]; PIK3CA [PMID 1652056, 7982920, 8052307, 9029085, 9307042, 9593664 and 23 more]; RAC1 [PMID 1374684, 1381348, 1652056, 2466336, 2833705, 7543144 and 194 more]; SGK1 [PMID 1652056, 7982920, 8052307, 9029085, 9307042, 9593664 and 25 more]; SOS1 [PMID 1374684, 1381348, 1652056, 2466336, 2833705, 7543144 and 166 more]; VAV2 [PMID 1374684, 1381348, 1652056, 2466336, 2833705, 7543144 and 155 more].
Each of GNA11, GNA14, GNA15, GNAQ changes the state of ARF6 [PMID 10779358, 11226253, 11532961, 12894582, 15793570, 16461286 and 5 more]; ARFGAP1 [PMID 1319997, 2558572, 3144974, 8474027, 9388229, 15143197 and 2 more]; CALM1, CALM2, CALM3 [PMID 1319997, 2558572, 3144974, 8474027, 12429574, 15143197 and 4 more]; CHN2 [PMID 1319997, 2558572, 3144974, 8474027, 15143197, 16452634 and 2 more]; HRAS [PMID 1319997, 1379346, 2558572, 3144974, 7637786, 7684828 and 32 more]; KRAS [PMID 1319997, 2558572, 3144974, 8474027, 10918068, 12782630 and 4 more]; NFATC2 [PMID 1319997, 2558572, 3144974, 8474027, 15117942, 15143197 and 2 more]; NRAS [PMID 1319997, 1379346, 2558572, 3144974, 8474027, 9228027 and 12 more]; PLCG1 [PMID 7513258, 9299537, 9681449, 10734310, 12761884]; PRKCA [PMID 1319997, 1333955, 1644792, 2550068, 2558572, 2841328 and 42 more]; PRKCB [PMID 1319997, 1333955, 1644792, 2550068, 2558572, 2841328 and 34 more]; PRKCD [PMID 1319997, 1333955, 1644792, 2550068, 2558572, 2841328 and 43 more]; PRKCE [PMID 1319997, 1333955, 1644792, 2550068, 2558572, 2841328 and 34 more]; PRKCG [PMID 1319997, 1333955, 1644792, 2550068, 2558572, 2841328 and 25 more]; PRKCH [PMID 1319997, 1333955, 1644792, 2550068, 2558572, 2841328 and 22 more]; PRKCQ [PMID 1319997, 1333955, 1644792, 2550068, 2558572, 2841328 and 36 more]; PRRT2 [PMID 1319997, 2558572, 3144974, 8474027, 10342794, 11532940 and 3 more]; RASGRP1 [PMID 1319997, 1333955, 1644792, 2550068, 2558572, 2841328 and 37 more]; RASGRP2 [PMID 1319997, 1333955, 1644792, 2550068, 2558572, 2841328 and 31 more]; RRAS [PMID 1319997, 2558572, 3144974, 8474027, 9228027, 10777492 and 10 more]; TRPC3 [PMID 1319997, 1333955, 1644792, 2550068, 2558572, 2841328 and 32 more].
GRB2 changes the state of ABI1 [PMID 1372019, 1374684, 1381348, 1652056, 2466336, 2833705 and 168 more]; ABI2, WASF1 [PMID 1372019, 1374684, 1381348, 1652056, 2466336, 2833705 and 156 more]; ADAP1 [PMID 1652056, 7982920, 8052307, 9029085, 9307042, 9593664 and 24 more]; AKT1 [PMID 1372019, 1374684, 1381348, 1652056, 2466336, 2833705 and 198 more]; AKT2 [PMID 1372019, 1374684, 1381348, 1652056, 2466336, 2833705 and 154 more]; AKT3 [PMID 1372019, 1374684, 1381348, 1652056, 2466336, 2833705 and 149 more]; APC, ARHGEF4 [PMID 1652056, 7982920, 8052307, 9029085, 9307042, 9593664 and 24 more]; ARAP3 [PMID 1652056, 7982920, 8052307, 9029085, 9307042, 9593664 and 24 more]; ARF6 [PMID 1652056, 7982920, 8052307, 9029085, 9307042, 9593664 and 27 more]; BRK1, CYFIP2, NCKAP1, WASF2 [PMID 1372019, 1374684, 1381348, 1652056, 2466336, 2833705 and 164 more]; BTK [PMID 1372019, 1374684, 1381348, 1652056, 2466336, 2833705 and 157 more]; CYTH1 [PMID 1652056, 7982920, 8052307, 9029085, 9072969, 9307042 and 25 more]; CYTH2 [PMID 1652056, 7982920, 8052307, 9029085, 9072969, 9307042 and 27 more]; CYTH3 [PMID 1652056, 7982920, 8052307, 9029085, 9072969, 9307042 and 28 more]; DOK1 [PMID 1652056, 7982920, 8052307, 9029085, 9307042, 9593664 and 26 more]; EPS8, SOS1 [PMID 1652056, 7982920, 8052307, 9029085, 9307042, 9593664 and 29 more]; GAB1 [PMID 1652056, 7982920, 8052307, 9029085, 9307042, 9593664 and 33 more]; GSN [PMID 1652056, 7982920, 8052307, 8744948, 9029085, 9307042 and 24 more]; HRAS [PMID 1371879, 1377053, 1379346, 1460037, 1532814, 1549362 and 247 more]; ITK [PMID 1652056, 7518558, 7982920, 8052307, 8629002, 8630736 and 29 more]; MTOR [PMID 1614535, 1652056, 7982920, 8052307, 9029085, 9307042 and 30 more]; PDPK1 [PMID 1372019, 1374684, 1381348, 1652056, 2466336, 2833705 and 151 more]; PIK3CA [PMID 1375946, 1381348, 1652056, 1718989, 7499247, 7513258 and 62 more]; PIK3R1 [PMID 1375946, 1381348, 1718989, 7499247, 7513258, 8383963 and 35 more]; RAC1 [PMID 1372019, 1374684, 1381348, 1652056, 2466336, 2833705 and 328 more]; SGK1 [PMID 1652056, 7982920, 8052307, 9029085, 9307042, 9593664 and 25 more]; VAV2 [PMID 1372019, 1374684, 1381348, 1652056, 2466336, 2833705 and 150 more].
HGF changes the state of CDC42 [PMID 10793146, 14699061]; CRK [PMID 10618718, 10970810, 11146548]; HRAS [PMID 1371879, 1377053, 1569084, 1721591, 1898771, 7513258 and 106 more]; MAPK1, MAPK3 [PMID 10871282, 11046147, 11118451, 11948414, 22553343, 22683780 and 1 more]; MAPK8 [PMID 9487126, 10618718, 11146548, 15757900, 31313457]; PIK3CA, PIK3R1 [PMID 1375946, 1381348, 1718989, 7499247, 7513258, 8383963 and 27 more]; PLCG1 [PMID 1374684, 1381348, 1656221, 2466336, 2833705, 7513258 and 149 more]; RAPGEF1 [PMID 9591773, 10753869].
HGS changes the state of HGF, MET [PMID 12686592, 16227611].
HRAS changes the state of ABI1 [PMID 1652056, 7982920, 8052307, 9029085, 9307042, 9593664 and 38 more]; ABI2, WASF1 [PMID 1652056, 7982920, 8052307, 9029085, 9307042, 9593664 and 25 more]; ADAP1 [PMID 1652056, 7982920, 8052307, 9029085, 9307042, 9593664 and 24 more]; AKT1 [PMID 1652056, 7637810, 7982920, 8052307, 8524413, 8617294 and 63 more]; AKT2, AKT3 [PMID 1652056, 7982920, 8052307, 9029085, 9307042, 9512493 and 24 more]; APC, ARHGEF4 [PMID 1652056, 7982920, 8052307, 9029085, 9307042, 9593664 and 24 more]; ARAP3 [PMID 1652056, 7982920, 8052307, 9029085, 9307042, 9593664 and 24 more]; ARF6 [PMID 1652056, 7982920, 8052307, 9029085, 9307042, 9593664 and 27 more]; BRK1, CYFIP2, NCKAP1 [PMID 1652056, 7982920, 8052307, 9029085, 9307042, 9593664 and 35 more]; BTK, ITK [PMID 1652056, 7982920, 8052307, 9029085, 9307042, 9326591 and 24 more]; CYTH1 [PMID 1652056, 7982920, 8052307, 9029085, 9072969, 9307042 and 25 more]; CYTH2 [PMID 1652056, 7982920, 8052307, 9029085, 9072969, 9307042 and 27 more]; CYTH3 [PMID 1652056, 7982920, 8052307, 9029085, 9072969, 9307042 and 28 more]; DOK1 [PMID 1652056, 7982920, 8052307, 9029085, 9307042, 9593664 and 25 more]; EPS8, SOS1 [PMID 1652056, 7982920, 8052307, 9029085, 9307042, 9593664 and 29 more]; GAB1 [PMID 1652056, 7982920, 8052307, 9029085, 9307042, 9593664 and 28 more]; GSN [PMID 1652056, 7982920, 8052307, 8744948, 9029085, 9307042 and 24 more]; MTOR [PMID 1652056, 7982920, 8052307, 9029085, 9307042, 9593664 and 27 more]; PDPK1 [PMID 1652056, 7982920, 8052307, 9029085, 9307042, 9593664 and 25 more]; PIK3CA [PMID 1375946, 1381348, 1652056, 1718989, 7499247, 7513258 and 55 more]; PIK3R1 [PMID 1375946, 1381348, 1718989, 7499247, 7513258, 8052307 and 28 more]; RAC1 [PMID 1652056, 7627555, 7982920, 8052307, 9029085, 9307042 and 67 more]; RAF1 [PMID 1386920, 1639773, 1708096, 1990291, 1996324, 7758431 and 49 more]; RIN2 [PMID 16423831]; SGK1 [PMID 1652056, 7982920, 8052307, 9029085, 9307042, 9593664 and 25 more]; VAV2 [PMID 1652056, 7982920, 8052307, 9029085, 9307042, 9438848 and 25 more]; WASF2 [PMID 1652056, 7982920, 8052307, 9029085, 9307042, 9593664 and 34 more].

Genes (136): ABI1, ABI2, ADAP1, AKT1, AKT1S1, AKT2, AKT3, APC, ARAP3, ARF6, ARFGAP1, ARHGEF4, BAD, BCAR1, BCL6, BCR, BLNK, BRK1, BTK, CALM1, CALM2, CALM3, CBL, CD79A, CD79B, CDC42, CDH1, CHN2, CRK, CRKL, CTNNA1, CTNNB1, CYFIP2, CYTH1, CYTH2, CYTH3, DEPTOR, DOK1, EDN1, EDNRA, EDNRB, EGR1, EIF4E, EIF4EBP1, EPS15, EPS8, ETS1, F2RL2, GAB1, GAB2, GNA11, GNA14, GNA15, GNAQ, GRB2, GSN, HGF, HGS, HRAS, INPP5D, INPPL1, ITK, JUN, KPNB1, KRAS, LYN, MAP2K1, MAP2K2, MAP2K4, MAP3K1, MAPK1, MAPK3, MAPK8, MET, MLST8, MTOR, MUC20, NCK1, NCK2, NCKAP1, NFATC2, NRAS, NUMB, PAK1, PAK2, PAK4, PARD6A, PDPK1, PIK3CA, PIK3R1, PLCB1, PLCB2, PLCB3, PLCG1, PLCG2, PRKCA, PRKCB, PRKCD, PRKCE, PRKCG, PRKCH, PRKCI, PRKCQ, PRKCZ, PRRT2, PTK2, PTPN11, PTPRJ, PXN, RAB5A, RAC1, RAF1, RANBP10, RANBP9, RAP1A, RAP1B, RAPGEF1, RASGRP1, RASGRP2, RHOA, RIN2, RPTOR, RRAS, SGK1, SH3GL2, SH3KBP1, SHC1, SNAI1, SOS1, SRC, SYK, TRPC3, VAV2, WASF1, WASF2, WASL
Small molecules (7): 17beta-hydroxy-5alpha-androstan-3-one; 1D-myo-inositol 1,4,5-trisphosphate; Ca ++; Ceramide; GTP; sphingosine 1-phosphate; testosterone

Pathway: Signaling events mediated by Hepatocyte Growth Factor Receptor (c-Met)